Mevalonate-isoprenoid-cholesterol pathway and pharmacological agents that inhibit the synthesis of key intermediates
Isoprenoids and Protein Prenylation: Implications in the Pathogenesis and Therapeutic Intervention of Alzheimer’s Disease. Angela Jeong, et al. Crit Rev Biochem Mol Biol. 2018 Jun;53(3):279-310. PMC6101676, F1

HMGCS: 3-hydroxy-3-methylglutaryl-CoA synthase; HMGCR: 3-hydroxy-3-methylglutaryl-CoA reductase; FPPS: Farnesyl pyrophosphate synthase; N-BPs: Nitrogen-containing bisphosphonates; SQS: Squalene synthase; GGPPS: Geranylgeranyl pyrophosphate synthase; FTase: Farnesyltransferase; GGTase-I/II: Geranylgeranyltransferase-I/II; FTIs: Farnesyltransferase inhibitors; GGTIs: Geranylgeranyltransferase inhibitors. A color version of the figure is available online.

Candidate Homo sapiens genes, from OCR of the figure and alias matching: HMGCR, C5, KLHL27, RHO
